Pathway figure: Deleterious Genetic Variation Across the NOD Signaling Pathway Is Associated With Reduced NFKB Signaling Transcription and Upregulation of Alternative Inflammatory Transcripts in Pediatric Inflammatory Bowel Disease
Paper: Deleterious Genetic Variation Across the NOD Signaling Pathway Is Associated With Reduced NFKB Signaling Transcription and Upregulation of Alternative Inflammatory Transcripts in Pediatric Inflammatory Bowel Disease. James J Ashton, et al. Inflamm Bowel Dis. 2022 Jun;28(6):912-922. PMC9165556, F1
Candidate Homo sapiens genes, from OCR of the figure and alias matching: NOD2, CARD9, NLRP3, RIPK2, BIRC3, BIRC2, XIAP, ITCH, IMPACT, PYCARD, IL18, IL1B, ATG16L1, MAPK14, MAPK8

Caption: Schematic representation of NOD2 signaling cascade and directly related inflammatory signaling pathways. Adapted from “Detection of Bacterial Peptidoglycan by NOD Receptors,” by BioRender.com (2021). Retrieved from https://app.biorender.com/biorender-templates. IL, interleukin; MAPK, mitogen-activated protein kinase; NFKB, nuclear factor kappa B.
